Equation: L-threonyl-[Fas-activated protein] + ATP = O-phospho-L-threonyl-[Fas-activated protein] + ADP + H(+)
Left side:
- L-threonyl-[Fas-activated protein]: GENERIC:13715; reactive part L-threonine residue (CHEBI:30013)
- ATP [ATP(4−)]: CHEBI:30616; formula C10H12N5O13P3, charge -4; SMILES Nc1ncnc2c1ncn2[C@@H]1O[C@H](COP(=O)([O-])OP(=O)([O-])OP(=O)([O-])[O-])[C@@H](O)[C@H]1O
Right side:
- O-phospho-L-threonyl-[Fas-activated protein]: GENERIC:13716; reactive part O-phospho-L-threonine residue (CHEBI:61977)
- ADP [ADP(3−)]: CHEBI:456216; formula C10H12N5O10P2, charge -3; SMILES Nc1ncnc2c1ncn2[C@@H]1O[C@H](COP(=O)([O-])OP(=O)([O-])[O-])[C@@H](O)[C@H]1O
- H(+) [hydron]: CHEBI:15378; formula H, charge 1; SMILES [H+]
Reaction SMILES (left to right): *N[C@H](C(*)=O)[C@@H](C)O.NC1=NC=NC2=C1N=CN2[C@@H]1O[C@H](COP(=O)([O-])OP(=O)([O-])OP(=O)([O-])[O-])[C@@H](O)[C@H]1O>>*N[C@H](C(*)=O)[C@@H](C)OP(=O)([O-])[O-].NC1=NC=NC2=C1N=CN2[C@@H]1O[C@H](COP(=O)([O-])OP(=O)([O-])[O-])[C@@H](O)[C@H]1O.[H+]
Status: approved, chemically balanced.
Specific form of: L-threonyl-[protein] + ATP = O-phospho-L-threonyl-[protein] + ADP + H(+) (RHEA:46608)

Enzymes curated in Swiss-Prot (2 proteins, 2 organisms):
- Homo sapiens (Human): FASTK (Q14296; experimental; PMID:7544399)
- Mus musculus (Mouse): Fastk (Q9JIX9; by similarity)

Literature: PMID:7544399, PMID:15572676

Enzyme classification: EC 2.7.11.8, Fas-activated serine/threonine kinase
Cross-references: MetaCyc 2.7.11.8-RXN
Rhea entry RHEA:53920.
